EC 2.4.99.13: (KDO)-lipid IVA 3-deoxy-D-manno-octulosonic acid transferase (BRENDA)
Reaction: alpha-Kdo-(2->6)-lipid IVA + CMP-beta-Kdo = alpha-Kdo-(2->4)-alpha-Kdo-(2->6)-lipid IVA + CMP
Class: Transferases > Glycosyltransferases > Transferring other glycosyl groups
Synonyms: 3-deoxy-D-manno-2-octulosonic acid transferase, 3-deoxy-D-manno-oct-2-ulosonic acid transferase, 3-deoxy-D-manno-oct-2-ulosonic acid transferases, 3-deoxy-D-manno-octulosonic acid transferase, 3-deoxy-manno-octulosonic acid transferase, Kdo transferase, KdtA, multi-functional Kdo-transferase
BRENDA pathways: lipid A biosynthesis
KEGG pathways: Lipopolysaccharide biosynthesis
MetaCyc pathways: Kdo transfer to lipid IVA (Brucella); Kdo transfer to lipid IVA (E. coli); Kdo transfer to lipid IVA (H. pylori); Kdo transfer to lipid IVA (Haemophilus); Kdo transfer to lipid IVA (P. gingivalis); Kdo transfer to lipid IVA (P. putida); Kdo transfer to lipid IVA (generic)

Protein:
- Escherichia coli, Chlamydia psittaci, Chlamydia psittaci 6BC, Chlamydia trachomatis [Reynolds 2009, Holst 1995, Belunis 1992a, Belunis 1992b, Belunis 1995, Brabetz 2000]
- KDTA (Q8VZA5) (ecotype Columbia); Arabidopsis thaliana [Seveno 2010]
- waaA (F0T4D1); Chlamydia psittaci, Chlamydia psittaci 6BC [Mamat 1993]
- waaA (P0AC75); Escherichia coli [Clementz 1992, Chung 2010]
- waaA (Q46222); Chlamydia pneumoniae, Chlamydia pneumoniae TW-183 [Löbau 1995]

Reaction and mechanism:
- CMP-beta-Kdo + an alpha-Kdo-(2->6)-[lipid IVA] = CMP + an alpha-Kdo-(2->4)-alpha-Kdo-(2->6)-[lipid IVA] ((KDO)-lipid IV(A) = 3-deoxy-alpha-D-manno-oct-2-ulopyranosyl-(2->6)-2-deoxy-2-[[(3R)-3-hydroxypentadecanoyl]amino]-3-O-[(3R)-3-hydroxytetradecanoyl]-4-O-phosphono-beta-D-glucopyranosyl-(1->6)-2-deoxy-3-O-[(3R)-3-hydroxytetradecanoyl]-2-[[(3R)-3-hydroxytetradecanoyl]amino]-1-O-phosphono-alpha-D-glucopyranose. (KDO)2-lipid IV(A) = 3-deoxy-alpha-D-manno-oct-2-ulopyranosyl-(2->4)-3-deoxy-alpha-D-manno-oct-2-ulopyranosyl-(2->6)-2-deoxy-2-[[(3R)-3-hydroxypentadecanoyl]amino]-3-O-[(3R)-3-hydroxytetradecanoyl]-4-O-phosphono-beta-D-glucopyranosyl-(1->6)-2-deoxy-3-O-[(3R)-3-hydroxytetradecanoyl]-2-[[(3R)-3-hydroxytetradecanoyl]amino]-1-O-phosphono-alpha-D-glucopyranose); Escherichia coli [Belunis 1992b]

Natural substrates and products:
- 3-deoxy-alpha-D-manno-oct-2-ulopyranosyl-(2->6)-2-deoxy-2-[[(3R)-3-hydroxypentadecanoyl]amino]-3-O-[(3R)-3-hydroxytetradecanoyl]-4-O-phosphono-beta-D-glucopyranosyl-(1->6)-2-deoxy-3-O-[(3R)-3-hydroxytetradecanoyl]-2-[[(3R)-3-hydroxytetradecanoyl]amino]-1-O-phosphono-alpha-D-glucopyranose + CMP-3-deoxy-D-manno-octulosonate -> 3-deoxy-alpha-D-manno-oct-2-ulopyranosyl-(2->4)-3-deoxy-alpha-D-manno-oct-2-ulopyranosyl-(2->6)-2-deoxy-2-[[(3R)-3-hydroxypentadecanoyl]amino]-3-O-[(3R)-3-hydroxytetradecanoyl]-4-O-phosphono-beta-D-glucopyranosyl-(1->6)-2-deoxy-3-O-[(3R)-3-hydroxytetradecanoyl]-2-[[(3R)-3-hydroxytetradecanoyl]amino]-1-O-phosphono-alpha-D-glucopyranose + CMP ((KDO)-lipid IV(A) = 3-deoxy-alpha-D-manno-oct-2-ulopyranosyl-(2->6)-2-deoxy-2-[[(3R)-3-hydroxypentadecanoyl]amino]-3-O-[(3R)-3-hydroxytetradecanoyl]-4-O-phosphono-beta-D-glucopyranosyl-(1->6)-2-deoxy-3-O-[(3R)-3-hydroxytetradecanoyl]-2-[[(3R)-3-hydroxytetradecanoyl]amino]-1-O-phosphono-alpha-D-glucopyranose. (KDO)2-lipid IV(A) = 3-deoxy-alpha-D-manno-oct-2-ulopyranosyl-(2->4)-3-deoxy-alpha-D-manno-oct-2-ulopyranosyl-(2->6)-2-deoxy-2-[[(3R)-3-hydroxypentadecanoyl]amino]-3-O-[(3R)-3-hydroxytetradecanoyl]-4-O-phosphono-beta-D-glucopyranosyl-(1->6)-2-deoxy-3-O-[(3R)-3-hydroxytetradecanoyl]-2-[[(3R)-3-hydroxytetradecanoyl]amino]-1-O-phosphono-alpha-D-glucopyranose); Escherichia coli [Belunis 1995]
- 3-deoxy-alpha-D-manno-oct-2-ulopyranosyl-(2->6)-2-deoxy-2-[[(3R)-3-hydroxypentadecanoyl]amino]-3-O-[(3R)-3-hydroxytetradecanoyl]-4-O-phosphono-beta-D-glucopyranosyl-(1->6)-2-deoxy-3-O-[(3R)-3-hydroxytetradecanoyl]-2-[[(3R)-3-hydroxytetradecanoyl]amino]-1-O-phosphono-alpha-D-glucopyranose + CMP-3-deoxy-D-manno-octulosonate -> 3-deoxy-alpha-D-manno-oct-2-ulopyranosyl-(2->4)-3-deoxy-alpha-D-manno-oct-2-ulopyranosyl-(2->6)-2-deoxy-2-[[(3R)-3-hydroxypentadecanoyl]amino]-3-O-[(3R)-3-hydroxytetradecanoyl]-4-O-phosphono-beta-D-glucopyranosyl-(1->6)-2-deoxy-3-O-[(3R)-3-hydroxytetradecanoyl]-2-[[(3R)-3-hydroxytetradecanoyl]amino]-1-O-phosphono-alpha-D-glucopyranose + CMP (chlamydial KDO transferases can replace in Escherichia coli K-12 the host's KDO transferase and retain the product specificities described in their natural background. WaaA from Chlamydia psittaci transfers predominantly four KDO residues to lipid A, forming a branched tetrasaccharide with the structure alpha-KDO-(2,8)-[alpha-KDO-(2,4)]-alpha-KDO-(2,4)-alpha-KDO. (KDO)-lipid IV(A) = 3-deoxy-alpha-D-manno-oct-2-ulopyranosyl-(2->6)-2-deoxy-2-[[(3R)-3-hydroxypentadecanoyl]amino]-3-O-[(3R)-3-hydroxytetradecanoyl]-4-O-phosphono-beta-D-glucopyranosyl-(1->6)-2-deoxy-3-O-[(3R)-3-hydroxytetradecanoyl]-2-[[(3R)-3-hydroxytetradecanoyl]amino]-1-O-phosphono-alpha-D-glucopyranose.(KDO)2-lipid IV(A) = 3-deoxy-alpha-D-manno-oct-2-ulopyranosyl-(2->4)-3-deoxy-alpha-D-manno-oct-2-ulopyranosyl-(2->6)-2-deoxy-2-[[(3R)-3-hydroxypentadecanoyl]amino]-3-O-[(3R)-3-hydroxytetradecanoyl]-4-O-phosphono-beta-D-glucopyranosyl-(1->6)-2-deoxy-3-O-[(3R)-3-hydroxytetradecanoyl]-2-[[(3R)-3-hydroxytetradecanoyl]amino]-1-O-phosphono-alpha-D-glucopyranose); Chlamydia psittaci, Chlamydia psittaci 6BC [Holst 1995]
- 3-deoxy-alpha-D-manno-oct-2-ulopyranosyl-(2->6)-2-deoxy-2-[[(3R)-3-hydroxypentadecanoyl]amino]-3-O-[(3R)-3-hydroxytetradecanoyl]-4-O-phosphono-beta-D-glucopyranosyl-(1->6)-2-deoxy-3-O-[(3R)-3-hydroxytetradecanoyl]-2-[[(3R)-3-hydroxytetradecanoyl]amino]-1-O-phosphono-alpha-D-glucopyranose + CMP-3-deoxy-D-manno-octulosonate -> 3-deoxy-alpha-D-manno-oct-2-ulopyranosyl-(2->4)-3-deoxy-alpha-D-manno-oct-2-ulopyranosyl-(2->6)-2-deoxy-2-[[(3R)-3-hydroxypentadecanoyl]amino]-3-O-[(3R)-3-hydroxytetradecanoyl]-4-O-phosphono-beta-D-glucopyranosyl-(1->6)-2-deoxy-3-O-[(3R)-3-hydroxytetradecanoyl]-2-[[(3R)-3-hydroxytetradecanoyl]amino]-1-O-phosphono-alpha-D-glucopyranose + CMP (the bifunctional enzyme transfers two 3-deoxy-D-manno-octulosonate residues to lipid A precursors or analogs bearing four to six fatty acyl chains and a 4-monophosphate moiety. Key enzyme in lipopolysaccharide biosynthesis. (KDO)-lipid IV(A) = 3-deoxy-alpha-D-manno-oct-2-ulopyranosyl-(2->6)-2-deoxy-2-[[(3R)-3-hydroxypentadecanoyl]amino]-3-O-[(3R)-3-hydroxytetradecanoyl]-4-O-phosphono-beta-D-glucopyranosyl-(1->6)-2-deoxy-3-O-[(3R)-3-hydroxytetradecanoyl]-2-[[(3R)-3-hydroxytetradecanoyl]amino]-1-O-phosphono-alpha-D-glucopyranose. (KDO)2-lipid IV(A) = 3-deoxy-alpha-D-manno-oct-2-ulopyranosyl-(2->4)-3-deoxy-alpha-D-manno-oct-2-ulopyranosyl-(2->6)-2-deoxy-2-[[(3R)-3-hydroxypentadecanoyl]amino]-3-O-[(3R)-3-hydroxytetradecanoyl]-4-O-phosphono-beta-D-glucopyranosyl-(1->6)-2-deoxy-3-O-[(3R)-3-hydroxytetradecanoyl]-O-[[(3R)-3-hydroxytetradecanoyl]amino]-1-O-phosphono-alpha-D-glucopyranose); Escherichia coli [Belunis 1992b]
- 3-deoxy-alpha-D-manno-oct-2-ulopyranosyl-(2->6)-2-deoxy-2-[[(3R)-3-hydroxypentadecanoyl]amino]-3-O-[(3R)-3-hydroxytetradecanoyl]-4-O-phosphono-beta-D-glucopyranosyl-(1->6)-2-deoxy-3-O-[(3R)-3-hydroxytetradecanoyl]-2-[[(3R)-3-hydroxytetradecanoyl]amino]-1-O-phosphono-alpha-D-glucopyranose + CMP-3-deoxy-D-manno-octulosonate -> 3-deoxy-alpha-D-manno-oct-2-ulopyranosyl-(2->4)-3-deoxy-alpha-D-manno-oct-2-ulopyranosyl-(2->6)-2-deoxy-2-[[(3R)-3-hydroxypentadecanoyl]amino]-3-O-[(3R)-3-hydroxytetradecanoyl]-4-O-phosphono-beta-D-glucopyranosyl-(1->6)-2-deoxy-3-O-[(3R)-3-hydroxytetradecanoyl]-2-[[(3R)-3-hydroxytetradecanoyl]amino]-1-O-phosphono-alpha-D-glucopyranose + CMP (the enzyme is responsible for attachment of the two 3-deoxy-D-manno-octulosonic acid residues that constitute the link between lipid A and the core oligosaccharide of the lipopolysaccharide. (KDO)-lipid IV(A) = 3-deoxy-alpha-D-manno-oct-2-ulopyranosyl-(2->6)-2-deoxy-2-[[(3R)-3-hydroxypentadecanoyl]amino]-3-O-[(3R)-3-hydroxytetradecanoyl]-4-O-phosphono-beta-D-glucopyranosyl-(1->6)-2-deoxy-3-O-[(3R)-3-hydroxytetradecanoyl]-2-[[(3R)-3-hydroxytetradecanoyl]amino]-1-O-phosphono-alpha-D-glucopyranose. (KDO)2-lipid IV(A) = 3-deoxy-alpha-D-manno-oct-2-ulopyranosyl-(2->4)-3-deoxy-alpha-D-manno-oct-2-ulopyranosyl-(2->6)-2-deoxy-2-[[(3R)-3-hydroxypentadecanoyl]amino]-3-O-[(3R)-3-hydroxytetradecanoyl]-4-O-phosphono-beta-D-glucopyranosyl-(1->6)-2-deoxy-3-O-[(3R)-3-hydroxytetradecanoyl]-2-[[(3R)-3-hydroxytetradecanoyl]amino]-1-O-phosphono-alpha-D-glucopyranose); Escherichia coli [Clementz 1992]

Substrates and products:
- 3-deoxy-alpha-D-manno-oct-2-ulopyranosyl-(2->6)-2-deoxy-2-[[(3R)-3-hydroxypentadecanoyl]amino]-3-O-[(3R)-3-hydroxytetradecanoyl]-4-O-phosphono-beta-D-glucopyranosyl-(1->6)-2-deoxy-3-O-[(3R)-3-hydroxytetradecanoyl]-2-[[(3R)-3-hydroxytetradecanoyl]amino]-1-O-phosphono-alpha-D-glucopyranose + CMP-3-deoxy-D-manno-octulosonate -> 3-deoxy-alpha-D-manno-oct-2-ulopyranosyl-(2->4)-3-deoxy-alpha-D-manno-oct-2-ulopyranosyl-(2->6)-2-deoxy-2-[[(3R)-3-hydroxypentadecanoyl]amino]-3-O-[(3R)-3-hydroxytetradecanoyl]-4-O-phosphono-beta-D-glucopyranosyl-(1->6)-2-deoxy-3-O-[(3R)-3-hydroxytetradecanoyl]-2-[[(3R)-3-hydroxytetradecanoyl]amino]-1-O-phosphono-alpha-D-glucopyranose + CMP ((KDO)-lipid IV(A) = 3-deoxy-alpha-D-manno-oct-2-ulopyranosyl-(2->6)-2-deoxy-2-[[(3R)-3-hydroxypentadecanoyl]amino]-3-O-[(3R)-3-hydroxytetradecanoyl]-4-O-phosphono-beta-D-glucopyranosyl-(1->6)-2-deoxy-3-O-[(3R)-3-hydroxytetradecanoyl]-2-[[(3R)-3-hydroxytetradecanoyl]amino]-1-O-phosphono-alpha-D-glucopyranose. (KDO)2-lipid IV(A) = 3-deoxy-alpha-D-manno-oct-2-ulopyranosyl-(2->4)-3-deoxy-alpha-D-manno-oct-2-ulopyranosyl-(2->6)-2-deoxy-2-[[(3R)-3-hydroxypentadecanoyl]amino]-3-O-[(3R)-3-hydroxytetradecanoyl]-4-O-phosphono-beta-D-glucopyranosyl-(1->6)-2-deoxy-3-O-[(3R)-3-hydroxytetradecanoyl]-2-[[(3R)-3-hydroxytetradecanoyl]amino]-1-O-phosphono-alpha-D-glucopyranose); Escherichia coli, Chlamydia trachomatis, Chlamydia psittaci, Chlamydia psittaci 6BC [Clementz 1992, Belunis 1992a, Mamat 1993]
- 3-deoxy-alpha-D-manno-oct-2-ulopyranosyl-(2->6)-2-deoxy-2-[[(3R)-3-hydroxypentadecanoyl]amino]-3-O-[(3R)-3-hydroxytetradecanoyl]-4-O-phosphono-beta-D-glucopyranosyl-(1->6)-2-deoxy-3-O-[(3R)-3-hydroxytetradecanoyl]-2-[[(3R)-3-hydroxytetradecanoyl]amino]-1-O-phosphono-alpha-D-glucopyranose + CMP-3-deoxy-D-manno-octulosonate -> 3-deoxy-alpha-D-manno-oct-2-ulopyranosyl-(2->4)-3-deoxy-alpha-D-manno-oct-2-ulopyranosyl-(2->6)-2-deoxy-2-[[(3R)-3-hydroxypentadecanoyl]amino]-3-O-[(3R)-3-hydroxytetradecanoyl]-4-O-phosphono-beta-D-glucopyranosyl-(1->6)-2-deoxy-3-O-[(3R)-3-hydroxytetradecanoyl]-2-[[(3R)-3-hydroxytetradecanoyl]amino]-1-O-phosphono-alpha-D-glucopyranose + CMP ((KDO)-lipid IV(A) = 3-deoxy-alpha-D-manno-oct-2-ulopyranosyl-(2->6)-2-deoxy-2-[[(3R)-3-hydroxypentadecanoyl]amino]-3-O-[(3R)-3-hydroxytetradecanoyl]-4-O-phosphono-beta-D-glucopyranosyl-(1->6)-2-deoxy-3-O-[(3R)-3-hydroxytetradecanoyl]-2-[[(3R)-3-hydroxytetradecanoyl]amino]-1-O-phosphono-alpha-D-glucopyranose.(KDO)2-lipid IV(A) = 3-deoxy-alpha-D-manno-oct-2-ulopyranosyl-(2->4)-3-deoxy-alpha-D-manno-oct-2-ulopyranosyl-(2->6)-2-deoxy-2-[[(3R)-3-hydroxypentadecanoyl]amino]-3-O-[(3R)-3-hydroxytetradecanoyl]-4-O-phosphono-beta-D-glucopyranosyl-(1->6)-2-deoxy-3-O-[(3R)-3-hydroxytetradecanoyl]-2-[[(3R)-3-hydroxytetradecanoyl]amino]-1-O-phosphono-alpha-D-glucopyranose); Chlamydia psittaci, Chlamydia psittaci 6BC [Holst 1995]
- 3-deoxy-alpha-D-manno-oct-2-ulopyranosyl-(2->6)-2-deoxy-2-[[(3R)-3-hydroxypentadecanoyl]amino]-3-O-[(3R)-3-hydroxytetradecanoyl]-4-O-phosphono-beta-D-glucopyranosyl-(1->6)-2-deoxy-3-O-[(3R)-3-hydroxytetradecanoyl]-2-[[(3R)-3-hydroxytetradecanoyl]amino]-1-O-phosphono-alpha-D-glucopyranose + CMP-3-deoxy-D-manno-octulosonate -> 3-deoxy-alpha-D-manno-oct-2-ulopyranosyl-(2->4)-3-deoxy-alpha-D-manno-oct-2-ulopyranosyl-(2->6)-2-deoxy-2-[[(3R)-3-hydroxypentadecanoyl]amino]-3-O-[(3R)-3-hydroxytetradecanoyl]-4-O-phosphono-beta-D-glucopyranosyl-(1->6)-2-deoxy-3-O-[(3R)-3-hydroxytetradecanoyl]-2-[[(3R)-3-hydroxytetradecanoyl]amino]-1-O-phosphono-alpha-D-glucopyranose + CMP (Kdo attachment during lipid A biosynthesis is essential for cell growth and accounts for the conditional lethality associated with mutations in Kdo biosynthesis. (KDO)-lipid IV(A) = 3-deoxy-alpha-D-manno-oct-2-ulopyranosyl-(2->6)-2-deoxy-2-[[(3R)-3-hydroxypentadecanoyl]amino]-3-O-[(3R)-3-hydroxytetradecanoyl]-4-O-phosphono-beta-D-glucopyranosyl-(1->6)-2-deoxy-3-O-[(3R)-3-hydroxytetradecanoyl]-2-[[(3R)-3-hydroxytetradecanoyl]amino]-1-O-phosphono-alpha-D-glucopyranose. (KDO)2-lipid IV(A) = 3-deoxy-alpha-D-manno-oct-2-ulopyranosyl-(2->4)-3-deoxy-alpha-D-manno-oct-2-ulopyranosyl-(2->6)-2-deoxy-2-[[(3R)-3-hydroxypentadecanoyl]amino]-3-O-[(3R)-3-hydroxytetradecanoyl]-4-O-phosphono-beta-D-glucopyranosyl-(1->6)-2-deoxy-3-O-[(3R)-3-hydroxytetradecanoyl]-2-[[(3R)-3-hydroxytetradecanoyl]amino]-1-O-phosphono-alpha-D-glucopyranose); Escherichia coli [Belunis 1995]
- 3-deoxy-alpha-D-manno-oct-2-ulopyranosyl-(2->6)-2-deoxy-2-[[(3R)-3-hydroxypentadecanoyl]amino]-3-O-[(3R)-3-hydroxytetradecanoyl]-4-O-phosphono-beta-D-glucopyranosyl-(1->6)-2-deoxy-3-O-[(3R)-3-hydroxytetradecanoyl]-2-[[(3R)-3-hydroxytetradecanoyl]amino]-1-O-phosphono-alpha-D-glucopyranose + CMP-3-deoxy-D-manno-octulosonate -> 3-deoxy-alpha-D-manno-oct-2-ulopyranosyl-(2->4)-3-deoxy-alpha-D-manno-oct-2-ulopyranosyl-(2->6)-2-deoxy-2-[[(3R)-3-hydroxypentadecanoyl]amino]-3-O-[(3R)-3-hydroxytetradecanoyl]-4-O-phosphono-beta-D-glucopyranosyl-(1->6)-2-deoxy-3-O-[(3R)-3-hydroxytetradecanoyl]-2-[[(3R)-3-hydroxytetradecanoyl]amino]-1-O-phosphono-alpha-D-glucopyranose + CMP (cell free extracts generates the genus-specific epitope of Chlamydia composed of the trisaccharide alphaKDO(2-8)alphaKDO(2-4)alphaKDO. A single polypeptide affords three different glycosidic bonds. (KDO)-lipid IV(A) = 3-deoxy-alpha-D-manno-oct-2-ulopyranosyl-(2->6)-2-deoxy-2-[[(3R)-3-hydroxypentadecanoyl]amino]-3-O-[(3R)-3-hydroxytetradecanoyl]-4-O-phosphono-beta-D-glucopyranosyl-(1->6)-2-deoxy-3-O-[(3R)-3-hydroxytetradecanoyl]-2-[[(3R)-3-hydroxytetradecanoyl]amino]-1-O-phosphono-alpha-D-glucopyranose. (KDO)2-lipid IV(A) = 3-deoxy-alpha-D-manno-oct-2-ulopyranosyl-(2->4)-3-deoxy-alpha-D-manno-oct-2-ulopyranosyl-(2->6)-2-deoxy-2-[[(3R)-3-hydroxypentadecanoyl]amino]-3-O-[(3R)-3-hydroxytetradecanoyl]-4-O-phosphono-beta-D-glucopyranosyl-(1->6)-2-deoxy-3-O-[(3R)-3-hydroxytetradecanoyl]-2-[[(3R)-3-hydroxytetradecanoyl]amino]-1-O-phosphono-alpha-D-glucopyranose); Chlamydia pneumoniae, Chlamydia pneumoniae TW-183 [Löbau 1995]
- 3-deoxy-alpha-D-manno-oct-2-ulopyranosyl-(2->6)-2-deoxy-2-[[(3R)-3-hydroxypentadecanoyl]amino]-3-O-[(3R)-3-hydroxytetradecanoyl]-4-O-phosphono-beta-D-glucopyranosyl-(1->6)-2-deoxy-3-O-[(3R)-3-hydroxytetradecanoyl]-2-[[(3R)-3-hydroxytetradecanoyl]amino]-1-O-phosphono-alpha-D-glucopyranose + CMP-3-deoxy-D-manno-octulosonate -> 3-deoxy-alpha-D-manno-oct-2-ulopyranosyl-(2->4)-3-deoxy-alpha-D-manno-oct-2-ulopyranosyl-(2->6)-2-deoxy-2-[[(3R)-3-hydroxypentadecanoyl]amino]-3-O-[(3R)-3-hydroxytetradecanoyl]-4-O-phosphono-beta-D-glucopyranosyl-(1->6)-2-deoxy-3-O-[(3R)-3-hydroxytetradecanoyl]-2-[[(3R)-3-hydroxytetradecanoyl]amino]-1-O-phosphono-alpha-D-glucopyranose + CMP (the bifunctional enzyme transfers two 3-deoxy-D-manno-octulosonate residues to lipid A precursors or analogs bearing four to six fatty acyl chains and a 4-monophosphate moiety. Formation of (KDO)-lipid IV(A) is observed when purified enzyme is incubated with (KDO)2-lipid IV(A) and 5 mM CMP, demonstrating that Kdo transfer is reversible. (KDO)-lipid IV(A) = 3-deoxy-alpha-D-manno-oct-2-ulopyranosyl-(2->6)-2-deoxy-2-[[(3R)-3-hydroxypentadecanoyl]amino]-3-O-[(3R)-3-hydroxytetradecanoyl]-4-O-phosphono-beta-D-glucopyranosyl-(1->6)-2-deoxy-3-O-[(3R)-3-hydroxytetradecanoyl]-2-[[(3R)-3-hydroxytetradecanoyl]amino]-1-O-phosphono-alpha-D-glucopyranose. (KDO)2-lipid IV(A) = 3-deoxy-alpha-D-manno-oct-2-ulopyranosyl-(2->4)-3-deoxy-alpha-D-manno-oct-2-ulopyranosyl-(2->6)-2-deoxy-2-[[(3R)-3-hydroxypentadecanoyl]amino]-3-O-[(3R)-3-hydroxytetradecanoyl]-4-O-phosphono-beta-D-glucopyranosyl-(1->6)-2-deoxy-3-O-[(3R)-3-hydroxytetradecanoyl]-2-[[(3R)-3-hydroxytetradecanoyl]amino]-1-O-phosphono-alpha-D-glucopyranose); Escherichia coli [Belunis 1992b]
- alpha-Kdo-(2->6)-lipid IVA + CMP-alpha-Kdo -> alpha-Kdo-(2->4)-alpha-Kdo-(2->6)-lipid IVA + CMP; Escherichia coli, Arabidopsis thaliana [Chung 2010, Seveno 2010]
- lipid IVA + CMP-alpha-Kdo -> alpha-Kdo-(2->6)-lipid IVA + CMP; Escherichia coli [Chung 2010]

Metals and ions:
- the enzyme does not require Mg2+; Escherichia coli [Belunis 1992b]

Activators (+):
- Triton X-100 (stimulates activity); Escherichia coli [Belunis 1992b]

Inhibitors (-):
- no inhibition by EDTA; Escherichia coli [Belunis 1992b]
- polymixin B; Escherichia coli [Belunis 1992b]
- Re endotoxin; Escherichia coli [Belunis 1992b]

Specific activity:
- 20.39 µmol/min/mg; Escherichia coli [Belunis 1992b]

Function:
- malfunction (construction of a kdtA::kan insertion mutation, using a gene replacement method. Growth of this strain is absolutely dependent upon the presence of a functional copy of the kdtA gene (or the related gseA gene) carried on a plasmid); Escherichia coli [Belunis 1995]
- malfunction (kdtA deletion mutants are viable when lpxL and lpxM (the lauroyl- or the myristoyltransferase of lipid A biosynthesis) are overexpressed. Deletion of kdtA in strains overexpressing LpxM causes accumulation of pentaacylated lipid A with a secondary myristate moiety. None of the strains lacking kdtA grow in the presence of bile salts at any temperature or on nutrient broth at 42°C); Escherichia coli [Reynolds 2009]
- malfunction (waaA (monofunctional Kdo transferase) of Haemophilus influenzae can not complement a knockout mutation in the corresponding gene of an Re-type Escherichia coli strain (encoding a bifunctional enzyme that transfers two 3-deoxy-D-manno-octulosonate residues to the lipid A precursor). However, complementation is possible by coexpressing the recombinant waaA together with the LPS-specific KDO kinase gene (kdkA) of Haemophilus influenzae DSM11121 or I69, respectively); Escherichia coli [Brabetz 2000]
- metabolism (the enzyme is involved in the synthesis of a mitochondrial not yet identified lipid A-like molecule rather than in the synthesis of the cell wall rhamnogalacturonan II); Arabidopsis thaliana [Seveno 2010]
- physiological function (chlamydial KDO transferases can replace in Escherichia coli K-12 the host's KDO transferase and retain the product specificities described in their natural background. WaaA from Chlamydia psittaci transfers predominantly four KDO residues to lipid A, forming a branched tetrasaccharide with the structure alpha-KDO-(2,8)-[alpha-KDO-(2,4)]-alpha-KDO-(2,4)-alpha-KDO); Chlamydia psittaci [Holst 1995]
- physiological function (the main function of Kdo transferase is to provide the right substrates for the acyltransferases LpxL and LpxM, resulting in the synthesis of penta- and hexaacylated lipid A, which is optimal for the MsbA flippase); Escherichia coli [Reynolds 2009]

Source tissue:
- flower (highest expression); Arabidopsis thaliana [Seveno 2010]
- leaf; Arabidopsis thaliana [Seveno 2010]
- stem; Arabidopsis thaliana [Seveno 2010]

Subunits:
- x * 43000, SDS-PAGE; Escherichia coli [Belunis 1992b]
- x * 45851, calculated from sequence; Chlamydia trachomatis [Belunis 1992a]
- x * 46615, calculated from sequence; Chlamydia psittaci [Mamat 1993]

Molecular weight:
- 43000 Da (x * 43000, SDS-PAGE); Escherichia coli [Belunis 1992b]
- 45851 Da (x * 45851, calculated from sequence); Chlamydia trachomatis [Belunis 1992a]
- 46615 Da (x * 46615, calculated from sequence); Chlamydia psittaci [Mamat 1993]

pH optimum:
- 7; Escherichia coli [Belunis 1992b]

pH range:
- 6-8.5 (pH 6.0: about 45% of maximal activity, pH 8.5: about 45% of maximal activity); Escherichia coli [Belunis 1992b]

Thermal stability:
- 30 °C (unstable); Escherichia coli [Belunis 1992b]

Cloning:
- expressed in a rough mutant (Re chemotype) of Escherichia coli (strain F515) that contains an lipopolysaccharide with only two alpha 2-4-linked Kdo residues. Recombinant strains are able to add the immunodominant Kdo residue in alpha 2-8-linkage to the parental lipopolysaccharide. Comparison of nucleotide and the deduced amino acid sequences of gseA of Chlamydia psittaci 6BC and Chlamydia trachomatis L; Chlamydia psittaci [Mamat 1993]
- expressed in Corynebacterium glutamicum; Chlamydia pneumoniae [Löbau 1995]
- expression in Escherichia coli. Chlamydial Kdo transferases can replace in Escherichia coli K-12 the host's Kdo transferase and retain the product specificities described in their natural background. WaaA from Chlamydia psittaci transfers predominantly four Kdo residues to lipid A, forming a branched tetrasaccharide with the structure alpha-Kdo-(2,8)-[alpha-Kdo-(2,4)]-alpha-Kdo-(2,4)-alpha-Kdo; Chlamydia psittaci [Holst 1995]
- introduction of gseA into an Escherichia coli mutant with a thermolabile kdtA gene product endows cell extracts with the ability to transfer not only the third but also the first two Kdos to lipid A precursors, the Chlamydia trachomatis enzyme is at least trifunctional; Chlamydia trachomatis [Belunis 1992a]

Names used:
- 3-deoxy-D-manno-2-octulosonic acid transferase; Arabidopsis thaliana [Seveno 2010]
- 3-deoxy-D-manno-oct-2-ulosonic acid transferase; Escherichia coli [Brabetz 2000]
- 3-deoxy-D-manno-oct-2-ulosonic acid transferases; Chlamydia psittaci [Holst 1995]
- 3-deoxy-D-manno-octulosonic acid transferase; Escherichia coli [Belunis 1992b, Belunis 1995]
- 3-deoxy-manno-octulosonic acid transferase; Escherichia coli [Clementz 1992]
- Kdo transferase; Escherichia coli, Chlamydia psittaci, Chlamydia trachomatis, Chlamydia pneumoniae, Arabidopsis thaliana [Reynolds 2009, Holst 1995, Belunis 1992a, Belunis 1992b, Belunis 1995, Brabetz 2000, Löbau 1995, Chung 2010, Seveno 2010]
- KdtA; Arabidopsis thaliana [Seveno 2010]
- KdtA (bifunctional enzyme that transfers two Kdo units from two CMP-Kdo molecules to lipid IVA); Escherichia coli [Chung 2010]
- multi-functional Kdo-transferase; Chlamydia psittaci [Mamat 1993]

References:
[Reynolds 2009] Reynolds, C.M.; Raetz, C.R. Replacement of lipopolysaccharide with free lipid A molecules in Escherichia coli mutants lacking all core sugars (2009), Biochemistry, 48, 9627-9640.
[Holst 1995] Holst, O.; Bock, K.; Brade, L.; Brade, H. The structures of oligosaccharide bisphosphates isolated from the lipopolysaccharide of a recombinant Escherichia coli strain expressing the gene gseA [3-deoxy-D-manno-octulopyranosonic acid (Kdo) transferase] of Chlamydia psittaci 6BC (1995), Eur. J. Biochem., 229, 194-200.
[Clementz 1992] Clementz, T. The gene coding for 3-deoxy-manno-octulosonic acid transferase and the rfaQ gene are transcribed from divergently arranged promoters in Escherichia coli (1992), J. Bacteriol., 174, 7750-7756.
[Belunis 1992a] Belunis, C.J.; Mdluli, K.E.; Raetz, C.R.; Nano, F.E. A novel 3-deoxy-D-manno-octulosonic acid transferase from Chlamydia trachomatis required for expression of the genus-specific epitope (1992), J. Biol. Chem., 267, 18702-18707.
[Belunis 1992b] Belunis, C.J.; Raetz, C.R. Biosynthesis of endotoxins. Purification and catalytic properties of 3-deoxy-D-manno-octulosonic acid transferase from Escherichia coli (1992), J. Biol. Chem., 267, 9988-9997.
[Belunis 1995] Belunis, C.J.; Clementz, T.; Carty, S.M.; Raetz, C.R. Inhibition of lipopolysaccharide biosynthesis and cell growth following inactivation of the kdtA gene in Escherichia coli (1995), J. Biol. Chem., 270, 27646-27652.
[Brabetz 2000] Brabetz, W.; Müller-Loennies, S.; Brade, H. 3-Deoxy-D-manno-oct-2-ulosonic acid (Kdo) transferase (WaaA) and kdo kinase (KdkA) of Haemophilus influenzae are both required to complement a waaA knockout mutation of Escherichia coli (2000), J. Biol. Chem., 275, 34954-34962.
[Mamat 1993] Mamat, U.; Baumann, M.; Schmidt, G.; Brade, H. The genus-specific lipopolysaccharide epitope of Chlamydia is assembled in C. psittaci and C. trachomatis by glycosyltransferases of low homology (1993), Mol. Microbiol., 10, 935-941.
[Löbau 1995] Löbau, S.; Mamat, U.; Brabetz, W.; Brade, H. Molecular cloning, sequence analysis, and functional characterization of the lipopolysaccharide biosynthetic gene kdtA encoding 3-deoxy-alpha-D-manno-octulosonic acid transferase of Chlamydia pneumoniae strain TW-183 (1995), Mol. Microbiol., 18, 391-399.
[Chung 2010] Chung, H.S.; Raetz, C.R. Interchangeable domains in the Kdo transferases of Escherichia coli and Haemophilus influenzae (2010), Biochemistry, 49, 4126-4137.
[Seveno 2010] Seveno, M.; Seveno-Carpentier, E.; Voxeur, A.; Menu-Bouaouiche, L.; Rihouey, C.; Delmas, F.; Chevalier, C.; Driouich, A.; Lerouge, P. Characterization of a putative 3-deoxy-D-manno-2-octulosonic acid (Kdo) transferase gene from Arabidopsis thaliana (2010), Glycobiology, 20, 617-628.